Anabasine (cpd03690) in ModelSEED biochemistry

formula C10H15N2, charge 1, mass 162.0; SMILES c1cncc(C2CCCC[NH2+]2)c1; InChIKey MTXSIJUGVMTTMU-UHFFFAOYSA-O

KEGG C06180; MetaCyc CPD-12317

Formed in:
- H+ + Niacin + Piperideine => CO2 + Anabasine (rxn03477)
- Anatalline => Anabasine (rxn04574)